A compound

## Properties
* Formula: (C6H8O7)2. (C4H10N2)3
* Exact mass: 642.3072
* Mol weight: 642.6538

## Classification
* Animal drugs in Japan > 97  Agents against pathogenic micro-organisms and parasites (except biological products and disinfectants) > 975  Anthelmintics for digestive organs > 9751  Piperazine and preparations

The compound described above: Piperazine citrate
KEGG compound C13660

## Cross-references
* CAS: 144-29-6
* PubChem: 854001
* ChEBI: 79399
